Reaction: 1-(5'-phosphoribosyl)-5-amino-4-imidazolecarboxamide:pyrophosphate phosphoribosyltransferase
KEGG reaction R04378

Equation
1-(5'-Phosphoribosyl)-5-amino-4-imidazolecarboxamide + Diphosphate <=> 5-Amino-4-imidazolecarboxyamide + 5-Phospho-alpha-D-ribose 1-diphosphate

Compounds
* Diphosphate (C00013, H4P2O7)
* 5-Phospho-alpha-D-ribose 1-diphosphate (C00119, C5H13O14P3)
* 5-Amino-4-imidazolecarboxyamide (C04051, C4H6N4O)
* 1-(5'-Phosphoribosyl)-5-amino-4-imidazolecarboxamide (C04677, C9H15N4O8P)

Substrate-product pairs
* 5-Amino-4-imidazolecarboxyamide / 1-(5'-Phosphoribosyl)-5-amino-4-imidazolecarboxamide (RC00063)

Pathways
* Purine metabolism (map00230)
* Metabolic pathways (map01100)

Enzymes
* adenine phosphoribosyltransferase (EC 2.4.2.7)

Orthologs
* adenine phosphoribosyltransferase (APRT, apt, K00759): human APRT; budding yeast APT2, APT1; Arabidopsis APT1, APT2, APT4, APT3, APT5; E. coli apt

Cross-references
* RHEA: 31138
